Ligand: LGALS3BP
Organism: Homo sapiens
Protein name: Galectin-3-binding protein

Receptors in cell-cell communication lists:
ITGB1 (Integrin beta-1): listed by CellTalkDB, Cellinker (via LIANA), ConnectomeDB2025, EMBRACE (via LIANA), LIANA consensus, LRdb, NicheNet v2, OmniPath ligrecextra, Ramilowski 2015, connectomeDB2020, iTALK; secreted ligand; literature supported; PMID 9501082, 16189514
VANGL1 (Vang-like protein 1): listed by EMBRACE (via LIANA), LRdb, OmniPath ligrecextra, Ramilowski 2015, iTALK; putative
CD33 (Myeloid cell surface antigen CD33): listed by CellTalkDB, LIANA consensus, NicheNet v2; PMID 25320078
SIGLEC10 (Sialic acid-binding Ig-like lectin 10): listed by ConnectomeDB2025; PMID 25320078
SIGLEC11 (Sialic acid-binding Ig-like lectin 11): listed by ConnectomeDB2025; PMID 25320078
SIGLEC5 (Sialic acid-binding Ig-like lectin 5): listed by ConnectomeDB2025; PMID 25320078
SIGLEC6 (Sialic acid-binding Ig-like lectin 6): listed by ConnectomeDB2025; PMID 25320078
SIGLEC7 (Sialic acid-binding Ig-like lectin 7): listed by ConnectomeDB2025; PMID 25320078
SIGLEC9 (Sialic acid-binding Ig-like lectin 9): listed by ConnectomeDB2025; PMID 25320078